Candidate Homo sapiens genes, from OCR of the figure and alias matching: NDUFA13, TGFBR3, GRB2, SMAD2, SMAD3, SMAD7, SMAD6, SMAD4, MTOR

Caption: In the canonical pathway, the three TGF-β ligand isoforms, TGF-β1, TGF-β2, and TGF-β3, are synthesized as precursors and bind to form the latent TGF-β complex before being secreted[]. After extracellular activation, TGF-β ligands bind to the membranous TGF-β type III receptor or the TGF-β type II receptor (TGF-βRII) homodimers with high affinity. TGF-βRII binding allows dimerization with TGF-β type I receptor (TGF-βRI) homodimers, activation of the TGF-βRI kinase domain and signal transduction via phosphorylation of the C-terminus of receptor-regulated SMADs (R-SMAD), SMAD2 and SMAD3. The TGF-βR dimer then forms a heterotrimeric complex with SMAD4 which translocates and accumulates in the nucleus[, ]. TGF-β dependent signalling can activate or repress hundreds of target genes through the interaction of SMADs with various transcription factors (TF). SMAD activities are regulated through several mechanisms: SMAD2/3 nucleocytoplasmic shuttling, binding to anchor proteins such as SARA, phosphorylation (e.g., by ERK, JNK, and p38 MAPK), Smurf (SMAD-ubiquitination-regulatory factor)-dependent degradation, or via expression of inhibitory SMAD6 and SMAD7[]. In the non-canonical pathway, TGF-β signalling activates SMAD-independent pathways such as PI3K/AKT, MAPK pathways (ERK, JNK, and p38 MAPK) as well as NF-κB, Rho/Rac1, Cdc42, FAK, Src, Abl[]. Moreover, transversal signalling, especially at the SMAD level, allows TGF-β pathway activation to integrate signals from integrins, Notch, Wnt, TNF-α, or EGF-dependent pathways as well as signals from cellular processes such as the cell cycle or apoptosis machineries[]. The TGF-β signalling pathway thus has pleiotropic functions regulating cell growth, differentiation, apoptosis, cell motility, extracellular matrix production, angiogenesis and cellular immune response[].
Paper: Perspectives of TGF-β inhibition in pancreatic and hepatocellular carcinomas. Cindy Neuzillet, et al. Oncotarget. 2014 Jan;5(1):78-94. PMC3960190, F1
Pathway figure: Perspectives of TGFB inhibition in pancreatic and hepatocellular carcinomas
